caffeoylquinic acid
Homo sapiens, Comparative Toxicogenomics Database, MeSH C472707

Effects on cell and tissue processes:
- [caffeoylquinic acid results in decreased cellular response to ionizing radiation] which results in decreased activation of cysteine-type endopeptidase activity involved in apoptotic process, in Colon, Intestinal Mucosa, Cell Line (PMID 34741589)
- caffeoylquinic acid results in decreased cellular response to ionizing radiation, in Colon, Intestinal Mucosa, Cell Line (PMID 34741589)
- [caffeoylquinic acid results in decreased cellular response to ionizing radiation] which results in decreased negative regulation of mitochondrial membrane potential, in Colon, Intestinal Mucosa, Cell Line (PMID 34741589)
- [caffeoylquinic acid results in decreased cellular response to ionizing radiation] which results in decreased positive regulation of MAPK cascade, in Colon, Intestinal Mucosa, Cell Line (PMID 34741589)
- [caffeoylquinic acid results in decreased cellular response to ionizing radiation] which results in decreased positive regulation of reactive oxygen species biosynthetic process, in Colon, Intestinal Mucosa, Cell Line (PMID 34741589)
- caffeoylquinic acid inhibits the reaction [Hydrogen Peroxide results in increased positive regulation of JNK cascade], in Colon, Intestinal Mucosa, Cell Line (PMID 34741589)
- caffeoylquinic acid inhibits the reaction [Hydrogen Peroxide results in increased positive regulation of p38MAPK cascade], in Colon, Intestinal Mucosa, Cell Line (PMID 34741589)
- caffeoylquinic acid inhibits the reaction [Hydrogen Peroxide results in increased positive regulation of reactive oxygen species biosynthetic process], in Colon, Intestinal Mucosa, Cell Line (PMID 34741589)
